# mmu-miR-185-5p

Organism: Mus musculus
Source: miRTarBase
Content: experimentally tested microRNA to target interactions; genes are those of the organism named

Repressed targets with strong evidence (6):
- Ctnnb1 (catenin beta 1): Immunohistochemistry, Luciferase reporter assay, qRT-PCR, Western blot (site TTAATAGCAGCCTTTCTCTCTA); PMID 24594381
- Kdm6b (KDM1 lysine (K)-specific demethylase 6B): Luciferase reporter assay, qRT-PCR, Western blot (site CTAGTCCGCCCACGCTGGGCGCGGCGGGGCCACCAGCACACGCCTA); PMID 20833714
- Malat1 (metastasis associated lung adenocarcinoma transcript 1 (non-coding RNA)): Luciferase reporter assay, Western blotting, qRT-PCR, RNA-seq, Flow cytometry (site uguGUAGGUG-UUCUCUCUCCc); PMID 37395157
- Rhoa (ras homolog family member A): Luciferase reporter assay, Western blotting, qRT-PCR, RNA-seq, Flow cytometry (site GUGGGGGGGUCUCUUCUCUCCA); PMID 37395157
- Shc1 (src homology 2 domain-containing transforming protein C1): Luciferase reporter assay, Western blotting, qRT-PCR; PMID 33159035
- Vcan (versican): Immunohistochemistry, Luciferase reporter assay, qRT-PCR, Western blot (site TC-TTTGCTGCATTCCTTTTTCTTCA, TC-TTTGCTGCATTCCTTTTAGATCA); PMID 24594381

Weak evidence from HITS-CLIP, PMID 19536157 (3):
Ryr2 Dkk1 Lrrc10b

Weak evidence from HITS-CLIP, PMID 21258322 (52):
Nfat5, Ephb2, Kcnk3, Prrx1, Thada, Armc2, Matcap1, Setd7, 9330159F19Rik, St8sia1, Myo5a, Nhsl2, Borcs7, Tead1, Cd200, Prkcb, Ppargc1a, Oxtr, Dlc1, Fgf13, Xpo7, Acsm2, Wfdc13, Padi2, Atp2b2,
Edem1, Nf2, Ap1s3, Kctd12b, Gal3st3, Agpat5, Lpar3, T2, Samhd1, Kcnj10, Fgf10, Rorb, Zfp248, Adam11, Rgs20, Runx3, Fmo5, Ifi203, Uqcc4, Wdr37, 1700025G04Rik, Mro, Tyw3, Gadl1, Rnf150,
Fam171a1, Vav1

Weak evidence from HITS-CLIP, PMID 23142080 (2):
- Frem2 (Fras1 related extracellular matrix protein 2)
- Ncbp3 (nuclear cap binding subunit 3)

Weak evidence from HITS-CLIP, PMID 23597149 (5):
Ap3s2 Ark2c Ddr2 Hoxc8 Rnf152

Weak evidence from HITS-CLIP, PMID 25083871 (11):
- 1600012H06Rik (RIKEN cDNA 1600012H06 gene)
- Cmtm6 (CKLF-like MARVEL transmembrane domain containing 6)
- Cpeb3 (cytoplasmic polyadenylation element binding protein 3)
- Creld1 (cysteine-rich with EGF-like domains 1)
- Dusp7 (dual specificity phosphatase 7)
- Fam161b (family with sequence similarity 161, member B)
- Lyrm7 (LYR motif containing 7)
- Nhlrc1 (NHL repeat containing 1)
- Psme3 (proteaseome (prosome, macropain) activator subunit 3 (PA28 gamma, Ki))
- Rab5b (RAB5B, member RAS oncogene family)
- Zdbf2 (zinc finger, DBF-type containing 2)
